MNXR184255: D-fuconate dehydratase

Reaction: D-fuconate = H2O
Not balanced or not checked.
Compounds:
- D-fuconate (MNXM736562; chebi:35372), C6H11O6, charge -1, SMILES C[C@@H](O)[C@H](O)[C@H](O)[C@@H](O)C(=O)[O-]
- H2O (WATER; mnx:WATER), H2O, charge 0, SMILES [H]O[H]
EC numbers: 4.2.1.67 (D-fuconate dehydratase)

The same reaction in each source database:
- ModelSEED rxn41800: L-Fuconate = H2O
